L-histidine degradation into L-glutamate in Parabacteroides distasonis (strain ATCC 8503 / DSM 20701 / CIP 104284 / JCM 5825 / NCTC 11152)

Class: Amino-acid degradation

Sub-pathway: N-formimidoyl-L-glutamate from L-histidine
Step 3 of 3: Imidazolonepropionase, gene hutI (BDI_3646), UniProt A6LI30, EC 3.5.2.7
  4-imidazolone-5-propanoate + H2O = N-formimidoyl-L-glutamate [RHEA:23660]
  Cofactors: Zn(2+), Fe(3+)
  Location: Cytoplasm
  Function: Catalyzes the hydrolytic cleavage of the carbon-nitrogen bond in imidazolone-5-propanoate to yield N-formimidoyl-L-glutamate. It is the third step in the universal histidine degradation pathway.
  Evidence for the pathway: by sequence model
